Organism: Homo sapiens

Steps in order:

(1) The complex of HDAC1, RBL1 and E2F4 or HDAC1, RBL2, E2F4 or E2F5 binds E2F1 gene promoter
E2F1 gene + HDAC1:RBL2:E2F4,E2F5:TFDP1,TFDP2; HDAC1:RBL1:E2F4:TFDP1,TFDP2 => HDAC1:RBL2:E2F4,E2F5:TFDP1,TFDP2; HDAC1:RBL1:E2F4:TFDP1,TFDP2:E2F1 gene
Compartment: nucleoplasm
In G0 and early G1, complexes containing p130 (RBL2) and p107 (RBL1), respectively, and histone deacetylase HDAC1 bind the promoter of the E2F1 gene (Rayman et al. 2002).
Where:
  HDAC1:RBL2:E2F4,E2F5:TFDP1,TFDP2; HDAC1:RBL1:E2F4:TFDP1,TFDP2 = any of HDAC1:RBL2:E2F4/5:DP1/2, HDAC1:p107:E2F4:DP1/2
  HDAC1:RBL2:E2F4/5:DP1/2 = complex of p130:E2F4/5:DP1/2, HDAC1
  p130:E2F4/5:DP1/2 = complex of TFDP1,TFDP2, RBL2, E2F4/5
  TFDP1,TFDP2 = any of TFDP1, TFDP2
  E2F4/5 = any of E2F4, E2F5
  HDAC1:p107:E2F4:DP1/2 = complex of p107:E2F4:DP1/2, HDAC1
  p107:E2F4:DP1/2 = complex of TFDP1,TFDP2, E2F4, RBL1
  HDAC1:RBL2:E2F4,E2F5:TFDP1,TFDP2; HDAC1:RBL1:E2F4:TFDP1,TFDP2:E2F1 gene = complex of E2F1 gene, HDAC1:RBL2:E2F4,E2F5:TFDP1,TFDP2; HDAC1:RBL1:E2F4:TFDP1,TFDP2
References, PMID: 11959842
Follows, from another pathway: Recruitment of HDAC1 by p107 (RBL1); Recruitment of HDAC1 by p130 (RBL2)
Followed by: step 2

(2) E2F1 gene transcription is inhibited by the DREAM complex, RBL1 and RBL2
E2F1 gene => E2F1
Compartment: nucleoplasm
Inhibited by: HDAC1:RBL2:E2F4,E2F5:TFDP1,TFDP2; HDAC1:RBL1:E2F4:TFDP1,TFDP2:E2F1 gene (active unit: HDAC1:RBL2:E2F4,E2F5:TFDP1,TFDP2; HDAC1:RBL1:E2F4:TFDP1,TFDP2) | DREAM complex:E2F1 gene (active unit: DREAM complex)
Transcription of the E2F1 gene is directly inhibited by the DREAM complex (Litovchick et al. 2007). E2F1 transcription is also directly inhibited by the complex of HDAC1 and RBL1 (p107) or RBL2 (p130) (Rayman et al. 2002).
Where:
  DREAM complex:E2F1 gene = complex of E2F1 gene, DREAM complex
  DREAM complex = complex of p130:E2F4/5:DP1/2, p-MuvB complex
  p-MuvB complex = complex of p-S28-LIN52, RBBP4, LIN37, LIN54, LIN9
  p-S28-LIN52: with O-phospho-L-serine at 28
References, PMID: 11959842, 17531812
Follows, from another pathway: DREAM complex binds the E2F1 gene promoter

(3) The complex of HDAC1, RBL1 and E2F4 or HDAC1, RBL2, E2F4 or E2F5 binds CCNA2 gene promoter
HDAC1:RBL2:E2F4,E2F5:TFDP1,TFDP2; HDAC1:RBL1:E2F4:TFDP1,TFDP2 + CCNA2 gene => HDAC1:RBL2:E2F4,E2F5:TFDP1,TFDP2; HDAC1:RBL1:E2F4:TFDP1,TFDP2:CCNA2 gene
Compartment: nucleoplasm
In G0 and early G1, complexes containing p130 (RBL2) and p107 (RBL1), respectively, and histone deacetylase HDAC1 bind the promoter of the CCNA2 gene (Rayman et al. 2002).
Where:
  HDAC1:RBL2:E2F4,E2F5:TFDP1,TFDP2; HDAC1:RBL1:E2F4:TFDP1,TFDP2:CCNA2 gene = complex of HDAC1:RBL2:E2F4,E2F5:TFDP1,TFDP2; HDAC1:RBL1:E2F4:TFDP1,TFDP2, CCNA2 gene
References, PMID: 11959842
Follows, from another pathway: Recruitment of HDAC1 by p107 (RBL1); Recruitment of HDAC1 by p130 (RBL2)
Followed by: step 4

(4) CCNA2 gene expression is inhibited by RBL1 and RBL2
CCNA2 gene => CCNA2
Compartment: nucleoplasm
Inhibited by: HDAC1:RBL2:E2F4,E2F5:TFDP1,TFDP2; HDAC1:RBL1:E2F4:TFDP1,TFDP2:CCNA2 gene (active unit: HDAC1:RBL2:E2F4,E2F5:TFDP1,TFDP2; HDAC1:RBL1:E2F4:TFDP1,TFDP2)
In G0 and early G1, complexes containing p130 (RBL2) and p107 (RBL1), respectively, and histone deacetylase HDAC1 bind the promoter of the CCNA2 gene (Rayman et al. 2002).
References, PMID: 11959842

(5) The complex of HDAC1, RBL1 and E2F4 or HDAC1, RBL2, E2F4 or E2F5 binds CDK1 gene promoter
HDAC1:RBL2:E2F4,E2F5:TFDP1,TFDP2; HDAC1:RBL1:E2F4:TFDP1,TFDP2 + CDK1 gene => HDAC1:RBL2:E2F4,E2F5:TFDP1,TFDP2; HDAC1:RBL1:E2F4:TFDP1,TFDP2:CDK1 gene
Compartment: nucleoplasm
In G0 and early G1, complexes containing p130 (RBL2) and p107 (RBL1), respectively, and histone deacetylase HDAC1 bind the promoter of the CDK1 gene (Rayman et al. 2002).
Where:
  HDAC1:RBL2:E2F4,E2F5:TFDP1,TFDP2; HDAC1:RBL1:E2F4:TFDP1,TFDP2:CDK1 gene = complex of HDAC1:RBL2:E2F4,E2F5:TFDP1,TFDP2; HDAC1:RBL1:E2F4:TFDP1,TFDP2, CDK1 gene
References, PMID: 11959842
Follows, from another pathway: Recruitment of HDAC1 by p107 (RBL1); Recruitment of HDAC1 by p130 (RBL2)
Followed by: step 6

(6) CDK1 gene expression is stimulated by E2F1 and repressed by RBL1 and RBL2
CDK1 gene => CDK1
Compartment: nucleoplasm
Activators (+): E2F1:TFDP1,TFDP2:CDK1 gene (active unit: DP1/2:E2F1)
Inhibited by: HDAC1:RBL2:E2F4,E2F5:TFDP1,TFDP2; HDAC1:RBL1:E2F4:TFDP1,TFDP2:CDK1 gene (active unit: HDAC1:RBL2:E2F4,E2F5:TFDP1,TFDP2; HDAC1:RBL1:E2F4:TFDP1,TFDP2)
E2F1 directly stimulates transcription of the CDK1 gene, encoding cyclin-dependent kinase 1 (Cdc2) (Furukawa et al. 1994, DeGregori et al. 1995, Zhu et al. 2004). Transcription of the CDK1 gene is directly inhibited by complexes of HDAC1 and RBL1 (p107) or RBL2 (p130) in G1 and G0, respectively (Rayman et al. 2002).
Where:
  E2F1:TFDP1,TFDP2:CDK1 gene = complex of CDK1 gene, DP1/2:E2F1
  DP1/2:E2F1 = complex of E2F1, TFDP1,TFDP2
References, PMID: 11959842, 7623816, 7929342, 15510213
Follows, from another pathway: E2F1 binds the CDK1 gene promoter

(7) The complex of HDAC1, RBL1 and E2F4 or HDAC1, RBL2, E2F4 or E2F5 binds MYBL2 gene promoter
HDAC1:RBL2:E2F4,E2F5:TFDP1,TFDP2; HDAC1:RBL1:E2F4:TFDP1,TFDP2 + MYBL2 gene => HDAC1:RBL2:E2F4,E2F5:TFDP1,TFDP2; HDAC1:RBL1:E2F4:TFDP1,TFDP2:MYBL2 gene
Compartment: nucleoplasm
In G0 and early G1, complexes containing p130 (RBL2) and p107 (RBL1), respectively, and histone deacetylase HDAC1 bind the promoter of the MYBL2 gene (Rayman et al. 2002).
Where:
  HDAC1:RBL2:E2F4,E2F5:TFDP1,TFDP2; HDAC1:RBL1:E2F4:TFDP1,TFDP2:MYBL2 gene = complex of HDAC1:RBL2:E2F4,E2F5:TFDP1,TFDP2; HDAC1:RBL1:E2F4:TFDP1,TFDP2, MYBL2 gene
References, PMID: 11959842
Follows, from another pathway: Recruitment of HDAC1 by p107 (RBL1); Recruitment of HDAC1 by p130 (RBL2)
Followed by: step 8

(8) MYBL2 gene expression is inhibited by RBL1 and RBL2
MYBL2 gene => MYBL2
Compartment: nucleoplasm
Inhibited by: HDAC1:RBL2:E2F4,E2F5:TFDP1,TFDP2; HDAC1:RBL1:E2F4:TFDP1,TFDP2:MYBL2 gene (active unit: HDAC1:RBL2:E2F4,E2F5:TFDP1,TFDP2; HDAC1:RBL1:E2F4:TFDP1,TFDP2)
In G0 and early G1, complexes containing p130 (RBL2) and p107 (RBL1), respectively, and histone deacetylase HDAC1 directly inhibit transcription from the MYBL2 gene (Rayman et al. 2002).
References, PMID: 11959842

Genes (16): CCNA2, CDK1, E2F1, E2F4, E2F5, HDAC1, LIN37, LIN52, LIN54, LIN9, MYBL2, RBBP4, RBL1, RBL2, TFDP1, TFDP2

These steps make up the pathway: Transcription of E2F targets under negative control by p107 (RBL1) and p130 (RBL2) in complex with HDAC1
Reactome R-HSA-1362300

Part of: G0 and Early G1

In G0 and early G1, expression of E2F target genes such as Cyclin A, E2F1, CDC2 and MYBL2 is inhibited by complexes containing p130 (RBL2) and p107 (RBL1), respectively, and histone deacetylase HDAC1.
References, PMID: 11959842